mannose-inositol phosphorylceramide, ceramide-2 (26C), yeast-specific (cpd15262) in ModelSEED biochemistry

formula C56H109NO17P, charge -1, mass 1098.0

BiGG mipc226_SC

Formed in:
- GDP-mannose + 0.01 Inositol phosphorylceramide, ceramide-2 (26C), yeast-specific <=> GDP + H+ + 0.01 mannose-inositol phosphorylceramide, ceramide-2 (26C), yeast-specific (rxn09584)
Consumed in:
- 0.01 1-Phosphatidyl-myo-inositol + 0.01 mannose-inositol phosphorylceramide, ceramide-2 (26C), yeast-specific <=> 0.01 1,2-Diacylglycerol, yeast-specific + 0.01 mannose-(inositol-P)2-ceramide, ceramide-2 (26C), yeast-specific (rxn09590)
- H2O + 0.01 mannose-inositol phosphorylceramide, ceramide-2 (26C), yeast-specific <=> H+ + Ceramide-2 Phytosphingosine:n-C26:0) + mannose-1D-myo-Inositol 1-phosphate (rxn13356)